Organism: Pectobacterium atrosepticum (strain SCRI 1043 / ATCC BAA-672) (Erwinia carotovora subsp. atroseptica)

Member: Altronate oxidoreductase, gene uxaB (ECA0646), UniProt Q6D9G9, EC 1.1.1.58
  D-altronate + NAD(+) = keto-D-tagaturonate + NADH + H(+) [RHEA:17813]
  Evidence for the pathway: by sequence model
Member: Uronate isomerase, gene uxaC (ECA0645), UniProt Q6D9H0, EC 5.3.1.12
  D-glucuronate = D-fructuronate [RHEA:13049]
  aldehydo-D-galacturonate = keto-D-tagaturonate [RHEA:27702]
  Evidence for the pathway: by sequence model
Member: Mannonate dehydratase, gene uxuA (ECA1093), UniProt Q6D882, EC 4.2.1.8
  D-mannonate = 2-dehydro-3-deoxy-D-gluconate + H2O [RHEA:20097]
  Cofactors: Fe(2+), Mn(2+)
  Evidence for the pathway: by sequence model

Pathway: pentose and glucuronate interconversion (carbohydrate metabolism) in Pectobacterium atrosepticum (strain SCRI 1043 / ATCC BAA-672) (Erwinia carotovora subsp. atroseptica).
